EC 3.4.21.69: Protein C (activated) (BRENDA) (part 2 of 8)
Reaction: degradation of blood coagulation factors Va and VIIIa
Natural substrates and products in Homo sapiens: activated protein C reduces mortality in severe sepsis patients and exhibits beneficial effects in multiple animal injury models. APC anticoagulant activity involves inactivation of factors Va and VIIIa, whereas APC cytoprotective activities involve the endothelial protein C receptor and protease-activated receptor-1, PAR-1, anticoagulantly active APC inhibits secondary extended thrombin generation and concomitant thrombin dependent activation of thrombin activable fibrinolysis inhibitor in plasma, both recombinant wild-type and mutant APCs inhibit staurosporine-induced endothelial cell apoptosis [Mosnier 2007]; active factor Va + H2O -> inactive factor V + domain B (proteolytic inactivation requires interactions with both EPCR and PAR-1) [Bae 2007]; in addition to an anticoagulant activity, activated protein C also exhibits anti-inflammatory and cytoprotective properties, but can cause bleeding because of its anticoagulant function, the cytoprotective activity of APC is mediated through inhibition of caspase-3 activity [Bae 2007]; protease activated receptor 1 + H2O -> ? (activation) [Bae 2007]; active factor Va + H2O -> inactive factor V heavy chain + peptide fragment 307-709 (proteolytic inactivation) [Tran 2008]; activated protein C is a physiological anticoagulant, it also exerts anti-inflammatory and antiapoptotic effects, activated protein C inhibits the production of TNF, IL-1beta, IL-6, and IL-8 and inhibits camptothecin-induced apoptosis in a dose-dependent manner in the LPS-stimulated immortalized human monocytic cell line THP-1, activated protein C inhibited spontaneous apoptosis in primary blood monocytes from healthy individuals, activated protein C does not influence the phagocytic internalization of Gram-negative and Gram-positive bioparticles by THP-1 cells or by primary blood monocytes, it does not affect the expression of adhesion molecules by LPS-stimulated blood monocytes nor the ability of monocytes to adhere to LPS-stimulated endothelial cells [Stephenson 2006]; the enzyme has anticoagulant, antiapoptotic, and cytoprotective activities, mechanisms, overview, severe homozygous enzyme-deficiency causes massive, usually lethal thrombotic complications that arise in infants, heterozygous adults show a risk for venous thrombosis [Griffin 2007]; activated protein C is a plasma serine protease with systemic anticoagulant, anti-inflammatory and antiapoptotic activities, and direct vasculoprotective and neuroprotective activities, it blocks tissue plasminogen activator-mediated brain hemorrhage after transient brain ischemia and embolic stroke in mice, overview, APC inhibits a pro-hemorrhagic tissue plasminogen activator-induced, NF-kappaB-dependent matrix metalloproteinase-9 pathway in ischemic brain endothelium in vivo and in vitro by acting through protease-activated receptor 1, overview [Cheng 2006]
Natural substrates and products in Homo sapiens: activated protein C downregulates p38 mitogen-activated protein kinase p53 and improves clinical parameters in an in-vivo model of septic shock, overview, the activated enzyme prevents acidosis and tends to improve heart rate responses to endotoxia [Nold 2007]; active factor VIIIa + H2O -> inactive factor VIII + domain B (the inactivation of factor VIIIa by the enzyme is responsible for its high anticoagulation effect, high factor VIII contents lead to increased resistance to activated protein C, while factor II and factor X are not correleted to active protein C resistance, mechanism, overview) [Gennari 2006]; the recombinant enzyme shows antithrombotic and anticoagulant effects in a rat model of arterial thrombosis, overview [Malm 2007]; the activated enzyme induces signal transduction in an endothelial protein C receptor- or PAR1-dependent manner involved in apoptosis, microcirculation, and vascular permeability, the activated enzyme plays an important role in sepsis, but does not protect against sepsis, effects of long time treatment, overview, the activated enzyme induces expression of monocyte chemoattractant protein-1, MCP-1, in endothelial cells, overview [Slofstra 2006]; APC upregulates TNF receptor-associated factor 2, TRAF2, and phosphorylates NF-kappaB p65 at Ser276 and Ser536 independently of IkappaB degradation, real-time quantitative PCR analysis, overview [Guitton 2011]; Factor Va + H2O -> ? (activated protein C inactivates membrane-bound factor Va following cleavages of the heavy chain at Arg306, Arg506, and Arg679. In the absence of the APC-cleavage sites at Arg306 and Arg506, the active cofactor is unable to be significantly inactivated by APC in the presence of a membrane surface) [Barhoover 2011]; Factor VIIIa + H2O -> ? (APC cleaves factor VIIIa at two peptide bonds, Arg336 and Arg562) [Barhoover 2011]; Factor Va + H2O -> ? (inactivation) [Gramling 2010]; Factor VIIIa + H2O -> ? (inactivation) [Gramling 2010]; lower concentrations of APC, 300-30000 ng/ml, show a cell-protective effect against hypoxia in vitro, whereas higher concentrations of about 0.120 mg/ml demonstrate cytotoxicity in both RPE and photoreceptor cells [Du 2011]; Factor Va + H2O -> ? (activated protein C downregulates thrombin formation through proteolytic inactivation of factor Va by cleavage at Arg506 and Arg306. Docking of APC to FVa and FVIIIa constitutes the first step in the inactivation of the cofactor) [Nicolaes 2010]
Natural substrates and products in Homo sapiens: Factor VIIIa + H2O -> ? (activated protein C downregulates thrombin formation through proteolytic inactivation of factor VIIIa by cleavage at Arg336 and Arg56. Docking of APC to FVa and FVIIIa constitutes the first step in the inactivation of the cofactor) [Nicolaes 2010]; APC activates Tie2, a tyrosine kinase receptor, not through its major ligand, angiopoietin-1, but instead by binding to endothelial protein C receptor, cleaving protease-activated receptor-1 and transactivating EGF receptor [Xue 2011]; protease-activated receptor-1 + H2O -> ? [Xue 2011]; Factor Va + H2O -> ? (cleavage at Arg306, Arg506, and Arg679 of the heavy chain) [Kim 2010]; Factor Va + H2O -> ? (APC can inactivate FVa by proteolysis of three different peptide bonds at positions R306, R506 and R679. The cleavage at R506 is kinetically favoured, protein S-independent and yields a FVa intermediate with decreased factor Xa-cofactor activity. The slower cleavage at R306 is stimulated by protein S and completely inactivates FVa) [Wildhagen 2011]; factor VIII + H2O -> ? [Wildhagen 2011]; function relationships of APC, overview [Wildhagen 2011]; Factor Va + H2O -> ? (inactivation through cleavage at Arg306, Arg506, and Arg679) [Deangelis 2011]; Factor VIIIa + H2O -> ? (inactivation through cleavages at Arg336 in the A1 subunit and Arg562 in the A2 subunit) [Deangelis 2011]; cleavage of protease activated receptor 3 zymogen by thrombin at Lys38 fails to induce PAR3-dependent intracellular signaling pathways but rather activates PAR1 and PAR2 [Burnier 2013]; protease activated receptor 3 zymogen H2O -> active protease activated receptor 3 + ? (the enzyme cleaves the substrate PAR3 in transfected and endothelial cells in the presence of endothelial protein C receptor, as well as substrate mutant K38Q-PAR3, but fails to cleave the substrate mutant R41Q-PAR3) [Burnier 2013]; ghrelin + H2O -> ? (ghrelin is converted into smaller fragments in blood plasma in circulation under thrombotic and inflammatory conditions) [Satou 2015]; Factor VIIIa + H2O -> ? [Quinn 2015]; protease-activated receptor 1 + H2O -> ? (PAR1) [Gleeson 2015, Griffin 2018]; protease-activated receptor 1 + H2O -> ? (PAR1, cleavage at Arg46) [Minhas 2017]; Tie2 + H2O -> ? (activated protein C binds directly to and activates Tie2. Tie2 is a transmembrane endothelial tyrosine kinase receptor that not only regulates vessel maturation and remodeling angiogenesis, but also controls endothelial inflammation and permeability) [Minhas 2017]
Substrates and products in Homo sapiens: Factor Va + H2O -> ? [Esmon 1989, Esmon 1987, Kisiel 1981, Gramling 2010, Wildhagen 2011]; Factor VIIIa + H2O -> ? [Esmon 1989, Esmon 1987, Kisiel 1981, Yegneswaran 1999, Gramling 2010]; Benzyloxycarbonyl-Val-Gly-Arg + H2O -> ? [Stone 1985]; D-Ile-Pro-Arg + H2O -> ? [Stone 1985]; D-Phe-pipecolyl-Arg + H2O -> ? [Stone 1985]; D-Pro-Phe-Arg + H2O -> ? [Stone 1985]; D-Val-cyclohexyl-Ala-Arg + H2O -> ? [Stone 1985]; D-Val-Leu-Arg + H2O -> ? [Stone 1985]; the enzyme is able to accomodate large hydrophobic residues such as phenylalanine and leucine in the P2 position. In the P3 position, the enzyme prefers an apolar D-amino acid residue [Stone 1985]; specificity: substrates with arginine in the P1 position have the highest activity [Stone 1985]; Toluene-p-sulfonyl-Gly-Pro-Arg + H2O -> ? [Stone 1985]; Toluene-p-sulfonyl-Gly-Pro-Lys + H2O -> ? [Stone 1985]; Factor Va + H2O -> ? (in the membrane-bound factor Va cleavage occurs rapidly at Arg506 and is followed by a slower proteolysis at Arg306 and a final, very slow cleavage at Arg679) [Nicolaes 1995]; Factor VaR506Q + H2O -> ? (The substrate is derived from factor Va by replacing Arg506 by Gln. In the presence of phospholipids the substrate is hydrolyzed at Arg306, but in the absence of phospholipids hydrolysis occurs at Arg679, followed by cleavage at Arg306, suggesting that the binding of phospholipids alters the accessibility of Arg679) [Nicolaes 1995]; Factor VaR506Q + H2O -> ? (cleavage of Arg306 in factor VaR506Q) [Nicolaes 1995]; membrane-bound factor Va + H2O -> ? (cleavage of Arg506 in membrane-bound factor Va) [Nicolaes 1995]; Factor VIIIa + H2O -> ? (cleavage at two sites: at Arg336 near the C-terminus of the A1 subunit, and at Arg562, bisecting the A2 subunit, the proteolysis abolishes the cofactor activity in the intrinsic factor Xase) [Regan 1996]; conversion of glutamic acid 192 to glutamine in activated protein C changes the substrate specificity [Rezaie 1993]; spectrozyme PCa + H2O -> ? [Yang 2002]; factor Va Leiden + H2O -> ? (inactivation is much less sensitive to prothrombin inhibition) [Smirnov 1999]; Factor Va + H2O -> ? (natural anticoagulant, inhibits thrombin generation by degrading factors Va and VIIIa) [Colucci 2001]; D-Val-Arg-p-nitroanilide + H2O -> ? (i.e. S-S2266) [He 1999]; Factor Va + H2O -> ? (protein C anticoagulanat pathway, multi-domain vitamin K-dependent plasma serine protease zymogen, down-regulates the blood coagulation cascade upon activation by the thrombin-TM complex by selectively inactivating factors Va and VIII a) [He 1999]
Substrates and products in Homo sapiens: Factor Va + H2O -> ? (cleaves rapidly at Arg506 and slowly at Arg 306) [Yegneswaran 1999]; factor Va Leiden + H2O -> ? [Yegneswaran 1999]; S-2366 + H2O -> ? (i.e. 5-oxo-L-Pro-L-Pro-L-Arg-p-anitroanilide) [Friedrich 2001]; S-2288 + H2O -> ? (i.e. D-Ile-L-Pro-L-Arg-p-nitroanilide) [Schmidt 2002]; Factor VIIIa + H2O -> ? (proteolytic inactivation) [Fernandez 1999]; factor V + H2O -> ? [Cvirn 2002]; factor VIII + H2O -> ? [Cvirn 2002]; Factor VIIIa + H2O -> ? (proteolytic inactivation by cleavage at Arg336 in A1 subunit and Arg562 in A2 subunit. Cleavage at A1 site is the dominant mechanism for factor VIIIa inactivation) [Varfaj 2006]; Factor Va + H2O -> ? (hydrolysis at Arg506) [Nicolaes 2004]; Factor Va + H2O -> ? (hydrolysis at Arg506 and Arg 306) [Sun 2004]; active factor Va + H2O -> inactive factor V + ? (proteolytic inactivation, the autolysis loop of APC represents the active site, active site topology, the loop plays a critical role in restricting both the specificity and spatial environment of the active-site groove of APC, overview) [Qureshi 2008]; protease activated receptor 1 + H2O -> ? (APC can also bind to endothelial protein C receptor to activate protease activated receptor 1, PAR-1, APC cleaves the PAR-1 exodomain with about 750fold lower catalytic efficiency than thrombin) [Qureshi 2008]; active factor Va + H2O -> inactive factor V + domain B (proteolytic inactivation, cleavage at Arg306 and Arg506) [Maurissen 2008, Mosnier 2007]; active factor Va + H2O -> inactive factor V + ? (proteolytic inactivation) [Khrenov 2006]; active factor VIIIa + H2O -> inactive factor VIII + domain B (proteolytic inactivation, cleavage at Arg336 and Arg572 in domains A1 and A2, respectively) [Khrenov 2006]; recombinant activated protein C upregulates the release of soluble fractalkine, a unique endothelial cell-derived chemokine that functions both as a chemoattractant and as an adhesion molecule, from human umbilical vein endothelial cells about 2.5fold, PAR-1- and PAR-2-agonist peptides stimulate the fractalkine release, the protein C zymogen is inactive, overview [Brueckmann 2006]; S-2366 + H2O -> ? (synthetic substrate for amidolytic activity) [Feistritzer 2006]; active factor Va + H2O -> inactive factor V + domain B (proteolytic inactivation) [Preston 2006]; S-2238 + H2O -> ? (a chromogenic substrate) [Preston 2006]; active factor Va + H2O -> inactive factor V + domain B (proteolytic inactivation, cleavages at Arg306, Arg506, and Arg679, the cleavage at Arg506 is kinetically favored but protected by factor Xa) [Norstrom 2006]
Substrates and products in Homo sapiens: active factor Va mutant R306Q/R679Q + H2O -> inactive factor V mutant R306Q/R679Q + ? (recombinant substrate expressed in COS-1 cells, proteolytic inactivation, cleavage of the heavy chain at Arg506, protected by factor Xa) [Norstrom 2006]; active factor Va mutant R506Q/R679Q + H2O -> inactive factor V mutant R506Q/R679Q + ? (recombinant substrate expressed in COS-1 cells, proteolytic inactivation, cleavage of the heavy chain at Arg306, stimulated by factor Xa) [Norstrom 2006]; S2238 + H2O -> ? (a commercial chromogenic substrate) [Norstrom 2006, Yang 2007]; S2366 + H2O -> ? (a commercial chromogenic substrate) [Norstrom 2006]; active factor VIIIa + H2O -> inactive factor VIII + domain B (proteolytic inactivation with cleavage at Arg336 within the factor VIIIa A1 subunit and Arg562 within the A2 subunit, reduced activity with three 336(P4-P3')562 fator VIII variants, possessing mutations surrounding Arg336, compared to wild-type fVIIIa, the rate of cleavage for the A1 subunit of the fully substituted P4-P3' mutant is reduced by 100fold relative to wild-type, cleavage of the A2 subunit for the 336(P4-P3')562 appear a few fold slower than that for wild-type, overview) [Varfaj 2007]; active factor Va + H2O -> inactive factor V + domain B (proteolytic inactivation, the basic residues of two surface loops including those on 39 and the Ca2+-binding 70-80 loops constitute interactive sites for both factors Va and VIIIa, thereby mediating the interaction of APC specifically with these procoagulant cofactors) [Yang 2007]; active factor VIIIa + H2O -> inactive factor VIII + domain B (proteolytic inactivation, the basic residues of two surface loops including those on 39 and the Ca2+-binding 70-80 loops constitute interactive sites for both factors Va and VIIIa, thereby mediating the interaction of APC specifically with these procoagulant cofactors) [Yang 2007]; the enzyme is a vitamin K-dependent serine protease [Yang 2007]; protease activated receptor 1 + H2O -> ? (activation, the basic residues of surface loops are indispensable for interaction with APC, also two acidic residues on helix-162, Glu167 and Glu170, on the protease domain of APC which are required for the protease interaction with PAR-1) [Yang 2007]; SpPCa + H2O -> ? (a commercial tripeptidyl chromogenic substrate) [Yang 2007]; active factor Va + H2O -> inactive factor V + ? (proteolytic inactivation, cleavage of the heavy chain at Arg506, Arg306, and Arg679, factor Xa protects factor Va from inactivation by APC, interaction of factor Va and APC at residues 311-325 of the substrate) [Yegneswaran 2007]
Substrates and products in Homo sapiens: active factor Va mutant R306Q + H2O -> inactive factor V mutant R306Q + ? (proteolytic inactivation, cleavage of the heavy chain at Arg506 and Arg679) [Yegneswaran 2007]; active factor Va mutant R506Q + H2O -> inactive factor V mutant R506Q + ? (proteolytic inactivation, cleavage of the heavy chain at Arg306 and Arg679) [Yegneswaran 2007]; active factor Va mutant R679Q + H2O -> inactive factor V mutant R679Q + ? (proteolytic inactivation, cleavage of the heavy chain at Arg306 and Arg506) [Yegneswaran 2007]; Z-Gly-Gly-Arg-aminomethylcoumarin + H2O -> ? (a fluorogenic substrate, S-2366) [Yegneswaran 2007]; bradykinin + H2O -> ? (proteolytic inactivation) [Mosnier 2007]; Z-Gly-Gly-Arg-7-amido-4-methylcoumarin + H2O -> ? (a fluorogenic substrate, S-2366) [Mosnier 2007]; protease activated receptor 1 + H2O -> ? (activation, cleavage at Arg41) [Bae 2007]; active factor Va + H2O -> inactive factor V heavy chain + peptide fragment 307-709 (proteolytic inactivation, cleavage at Arg306 and Arg506) [Tran 2008]; active factor Va mutant R306Q + H2O -> ? (proteolytic inactivation, cleavage at Arg506) [Tran 2008]; active factor Va mutant R506Q + H2O -> ? (proteolytic inactivation, cleavage at Arg306) [Tran 2008]; S2366 + H2O -> ? (a chromogenic substrate) [Tran 2008, Kowalska 2014]; APC inhibits a pro-hemorrhagic tissue plasminogen activator-induced, NF-kappaB-dependent matrix metalloproteinase-9 pathway in ischemic brain endothelium in vivo and in vitro by acting through protease-activated receptor 1 [Cheng 2006]; active factor VIIIa + H2O -> inactive factor VIII + domain B (proteolytic inactivation) [Gennari 2006]; the recombinant enzyme shows in vitro anticoagulant activity alone and in combination with melagatran, a thrombin inhibitor, and with unfractionated or low molecular weight heparins, overview [Cimenti 2007]; Z-Gly-Gly-Arg-7-amido-4-methylcoumarin + H2O -> ? [Cimenti 2007]; pretreatment of endothelial monolayers with recombinant activated protein C concentrations (10-25 nmol) leads to significantly decreased adhesion of B16-F10 melanoma cells. A 44% reduction in lung metastases in recombinant activated protein C-treated compared with control mice. Recombinant activated protein C markedly decreases tumor cell entrapment within the liver of mice [Bezuhly 2009]; directly binds to beta1 and beta3 integrins and inhibits neutrophil migration, both in vitro and in vivo. Activated protein C possesses an Arg-Gly-Asp sequence, which is critical for the inhibition. The enzyme does not functionally alter the signaling pathway associated with chemotaxis receptors on neutrophil [Elphick 2009]
Substrates and products in Homo sapiens: treatment of lipopolysaccharide-stimulated blood monocytes with recombinant activated protein C results in an upregulation of interleukin-10 protein production and mRNA synthesis and a downregulation of tissue factor Ag and activity levels. Serine protease activity is required for the upregulation of interleukin-10 by recombinant activated protein C [Toltl 2008]; patients with frequent arteriovenous fistula/graft failures have a significantly lower level of APC-protein C inhibitor complex in plasma than those with less frequent arteriovenous fistula/graft failures [Bakoush 2008]; Factor Va + H2O -> ? (activated protein C inactivates membrane-bound factor Va following cleavages of the heavy chain at Arg306, Arg506, and Arg679. It is the first cleavage at Arg306 that is the inactivating cleavage. Cleavage at Arg306 leads to full loss of cofactor function and the dissociation of the A2 domain from the rest of the molecule. Complete inactivation of factor Va by APC requires the presence of a membrane surface, however, factor Va can be cleaved by APC in the absence of a membrane surface at Arg506 and Arg679, retaining approximately 80% of its cofactor activity) [Barhoover 2011]; APC activity is measured using the commercial chromogenic substrate Spectrozyme PCa [Schuepbach 2011]; CRVO-induced retinal cell apoptosis is reduced dramatically by intravitreal injection of APC [Du 2011]; pyroGlu-Pro-Arg-4-nitroanilide + H2O -> pyroGlu-Pro-Arg + 4-nitroaniline (S-2366, APC is labeled with AF546) [Sen 2010]; D-Phe-Pip-Arg-4-nitroanilide + H2O -> D-Phe-Pip-Arg + 4-nitroaniline (S-2238) [Nicolaes 2010]; pyroGlu-Pro-Arg-4-nitroanilide + H2O -> pyroGlu-Pro-Arg + 4-nitroaniline (S-2366) [Nicolaes 2010]; Factor Va + H2O -> ? (cleavage at Arg306, Arg506, and Arg679 of the heavy chain. FVa is protected by prothrombin about 7.6fold in the absence of FXa) [Kim 2010]; Factor VIIIa + H2O -> ? (inactivation through cleavages at Arg336 in the A1 subunit and Arg562 in the A2 subunit. Proteolysis at Arg336 occurs 25fold faster than at Arg562. Activities with substrate mutants, overview. The inactivation rates observed for point mutations at the P3 and P2 positions, Gln334Asp, Leu335Gln, and Leu335Arg, are reduced by about 2fold compared with wild-type factor VIIIa) [Deangelis 2011]; L-pGln-L-Pro-L-Arg-4-nitroanilide + H2O -> L-pGln-L-Pro-L-Arg + 4-nitroaniline [Deangelis 2011]; P4-P3' residues flanking cleavage sites in factors VIIIa and Va, overview [Deangelis 2011]
Substrates and products in Homo sapiens: protease activated receptor 3 N-terminal peptide + H2O -> ? (the enzyme cleaves a synthetic PAR3 N-terminal peptide at Arg41) [Burnier 2013]; protease activated receptor 3 zymogen H2O -> active protease activated receptor 3 + ? (enzyme-mediated cleavage of PAR3 is analyzed by the proteolytic release of SEAP from a SEAP-PAR3 fusion protein expressed in HEK-293 cells in the absence or presence of stable endothelial protein C receptor coexpression) [Burnier 2013]; both acyl and desacyl ghrelin are hydrolyzed at the peptide bond between Arg15 and Lys16, generating an N-terminal peptide consisting of the first 15 residues [Satou 2015]; octanoyl-ghrelin + H2O -> ? [Satou 2015]; octanoyl-truncated ghrelin + H2O -> ? (preferred substrate, synthetic human substrate, octanoyl-truncated ghrelin(1-15) activates GHSR1a-dependent signaling similar to the full-length peptide) [Satou 2015]; Tie2 + H2O -> ? (activation) [Minhas 2017]

References:
[Esmon 1989] Esmon, C.T. The roles of protein C and thrombomodulin in the regulation of blood coagulation (1989), J. Biol. Chem., 264, 4743-4746.
[Esmon 1987] Esmon, C.T. The regulation of natural anticoagulant pathways (1987), Science, 235, 1348-1352.
[Kisiel 1981] Kisiel, W.; Davie, E.W. Protein C (1981), Methods Enzymol., 80, 320-332.
[Stone 1985] Stone, S.R.; Hofsteenge, J. Specificity of activated human protein C (1985), Biochem. J., 230, 497-502.
[Nicolaes 1995] Nicolaes, G.A.F.; Tans, G.; Thomassen, C.L.G.D.; Hemker, H.C.; Pabinger, I.; Varadi, K.; Schwarz, H.P.; Rosing, J. Peptide bond cleavages and loss of functional activity during inactivation of factor Va and factor VaR506Q by activated protein C (1995), J. Biol. Chem., 270, 21158-21166.
[Regan 1996] Regan, L.M.; O'Brien, L.M.; Beattie, T.L.; Sudhakar, K.; Walker, F.J.; Fay, P.J. Activated protein C-catalyzed proteolysis of factor VIIIa alters its interactions within factor Xase (1996), J. Biol. Chem., 271, 3982-3987.
[Rezaie 1993] Rezaie, A.R.; Esmon, C.T. Conversion of glutamic acid 192 to glutamine in activated protein C changes the substrate specificity and increases reactivity toward macromolecular inhibitors (1993), J. Biol. Chem., 268, 19943-19948.
[Yang 2002] Yang, L.; Manithody, C.; Rezaie, A.R. Contribution of basic residues of the 70-80-loop to heparin binding and anticoagulant function of activated protein C (2002), Biochemistry, 41, 6149-6157.
[Smirnov 1999] Smirnov, M.D.; Safa, O.; Esmon, N.L.; Esmon, C.T. Inhibition of activated protein C anticoagulant activity by prothrombin (1999), Blood, 94, 3839-3846.
[Colucci 2001] Colucci, M.; Stramaglia, A.M.; Mascolo, E.; Napoleone, E.; Lorenzet, R.; Semeraro, N. Monocytes, but not endothelial cells, downregulate the anticoagulant activity of activated protein C (2001), Br. J. Haematol., 112, 519-526.
[He 1999] He, X.; Rezaie, A.R. Identification and characterization of the sodium-binding site of activated protein C (1999), J. Biol. Chem., 274, 4970-4976.
[Yegneswaran 1999] Yegneswaran, S.; Smirnov, M.D.; Safa, O.; Esmon, N.L.; Esmon, C.T.; Johnson, A.E. Relocating the active site of activated protein C eliminates the need for its protein S cofactor. A fluorescence resonance energy transfer study (1999), J. Biol. Chem., 274, 5462-5468.
[Friedrich 2001] Friedrich, U.; Blom, A.M.; Dahlbaeck, B.; Villoutreix, B.O. Structural and energetic characteristics of the heparin-binding site in antithrombotic protein C (2001), J. Biol. Chem., 276, 24122-24128.
[Schmidt 2002] Schmidt, A.E.; Padmanabhan, K.; Underwood, M.C.; Bode, W.; Mather, T.; Bajaj, S.P. Thermodynamic linkage between the S1 site, the Na+ site, and the Ca2+ site in the protease domain of human activated protein C (APC). Sodium ion in the APC crystal structure is coordinated to four carbonyl groups from two separate loops (2002), J. Biol. Chem., 277, 28987-28995.
[Fernandez 1999] Fernandez, J.A.; Petaja, J.; Griffin, J.H. Dermatan sulfate and LMW heparin enhance the anticoagulant action of activated protein C (1999), Thromb. Haemost., 82, 1462-1468.
[Cvirn 2002] Cvirn, G.; Gallistl, S.; Koestenberger, M.; Kutschera, J.; Leschnik, B.; Muntean, W. Alpha 2-macroglobulin enhances prothrombin activation and thrombin potential by inhibiting the anticoagulant protein C/protein S system in cord and adult plasma (2002), Thromb. Res., 105, 433-439.
[Varfaj 2006] Varfaj, F.; Neuberg, J.; Jenkins, P.V.; Wakabayashi, H.; Fay, P.J. Role of P1 residues Arg336 and Arg562 in the activated-Protein-C-catalysed inactivation of Factor VIIIa (2006), Biochem. J., 396, 355-362.
[Nicolaes 2004] Nicolaes, G.A.F.; Sorensen, K.W.; Friedrich, U.; Tans, G.; Rosing, J.; Autin, L.; Dahlbaeck, B.; Villoutreix, B.O. Altered inactivation pathway of factor Va by activated protein C in the presence of heparin (2004), Eur. J. Biochem., 271, 2724-2736.
[Sun 2004] Sun, Y.H.; Tran, S.; Norstrom, E.A.; Dahlbaeck, B. Enhanced rate of cleavage at Arg-306 and Arg-506 in coagulation factor Va by Gla domain-mutated human-activated protein C (2004), J. Biol. Chem., 279, 47528-47535.
[Qureshi 2008] Qureshi, S.H.; Manithody, C.; Bae, J.S.; Yang, L.; Rezaie, A.R. Autolysis loop restricts the specificity of activated protein C: analysis by FRET and functional assays (2008), Biophys. Chem., 134, 239-245.
[Maurissen 2008] Maurissen, L.F.; Thomassen, M.C.; Nicolaes, G.A.; Dahlbaeck, B.; Tans, G.; Rosing, J.; Hackeng, T.M. Re-evaluation of the role of the protein S-C4b binding protein complex in activated protein C-catalyzed factor Va-inactivation (2008), Blood, 111, 3034-3041.
[Khrenov 2006] Khrenov, A.V.; Ananyeva, N.M.; Saenko, E.L. Role of the B domain in proteolytic inactivation of activated coagulation factor VIII by activated protein C and activated factor X (2006), Blood Coagul. Fibrinolysis, 17, 379-388.
[Brueckmann 2006] Brueckmann, M.; Nahrup, A.S.; Lang, S.; Bertsch, T.; Fukudome, K.; Liebe, V.; Kaden, J.J.; Hoffmann, U.; Borggrefe, M.; Huhle, G. Recombinant human activated protein C upregulates the release of soluble fractalkine from human endothelial cells (2006), Br. J. Haematol., 133, 550-557.
[Feistritzer 2006] Feistritzer, C.; Schuepbach, R.A.; Mosnier, L.O.; Bush, L.A.; Di Cera, E.; Griffin, J.H.; Riewald, M. Protective signaling by activated protein C is mechanistically linked to protein C activation on endothelial cells (2006), J. Biol. Chem., 281, 20077-20084.
[Preston 2006] Preston, R.J.; Ajzner, E.; Razzari, C.; Karageorgi, S.; Dua, S.; Dahlbaeck, B.; Lane, D.A. Multifunctional specificity of the protein C/activated protein C Gla domain (2006), J. Biol. Chem., 281, 28850-28857.
[Norstrom 2006] Norstrom, E.A.; Tran, S.; Steen, M.; Dahlbaeck, B. Effects of factor Xa and protein S on the individual activated protein C-mediated cleavages of coagulation factor Va (2006), J. Biol. Chem., 281, 31486-31494.
[Varfaj 2007] Varfaj, F.; Wakabayashi, H.; Fay, P.J. Residues surrounding Arg336 and Arg562 contribute to the disparate rates of proteolysis of factor VIIIa catalyzed by activated protein C (2007), J. Biol. Chem., 282, 20264-20272.
[Yang 2007] Yang, L.; Bae, J.S.; Manithody, C.; Rezaie, A.R. Identification of a specific exosite on activated protein C for interaction with protease-activated receptor 1 (2007), J. Biol. Chem., 282, 25493-25500.
[Yegneswaran 2007] Yegneswaran, S.; Kojima, Y.; Nguyen, P.M.; Gale, A.J.; Heeb, M.J.; Griffin, J.H. Factor Va residues 311-325 represent an activated protein C binding region (2007), J. Biol. Chem., 282, 28353-28361.
[Mosnier 2007] Mosnier, L.O.; Yang, X.V.; Griffin, J.H. Activated protein C mutant with minimal anticoagulant activity, normal cytoprotective activity, and preservation of thrombin activable fibrinolysis inhibitor-dependent cytoprotective functions (2007), J. Biol. Chem., 282, 33022-33033.
[Bae 2007] Bae, J.S.; Yang, L.; Manithody, C.; Rezaie, A.R. Engineering a disulfide bond to stabilize the calcium-binding loop of activated protein C eliminates its anticoagulant but not its protective signaling properties (2007), J. Biol. Chem., 282, 9251-9259.
[Tran 2008] Tran, S.; Norstrom, E.; Dahlbaeck, B. Effects of prothrombin on the individual activated protein C-mediated cleavages of coagulation factor Va (2008), J. Biol. Chem., 283, 6648-6655.
[Stephenson 2006] Stephenson, D.A.; Toltl, L.J.; Beaudin, S.; Liaw, P.C. Modulation of monocyte function by activated protein C, a natural anticoagulant (2006), J. Immunol., 177, 2115-2122.
[Griffin 2007] Griffin, J.H.; Fernandez, J.A.; Gale, A.J.; Mosnier, L.O. Activated protein C (2007), J. Thromb. Haemost., 5 Suppl 1, 73-80.
[Cheng 2006] Cheng, T.; Petraglia, A.L.; Li, Z.; Thiyagarajan, M.; Zhong, Z.; Wu, Z.; Liu, D.; Maggirwar, S.B.; Deane, R.; Fernandez, J.A.; LaRue, B.; Griffin, J.H.; Chopp, M.; Zlokovic, B.V. Activated protein C inhibits tissue plasminogen activator-induced brain hemorrhage (2006), Nat. Med., 12, 1278-1285.
[Nold 2007] Nold, M.F.; Nold-Petry, C.A.; Fischer, D.; Richter, B.; Blaheta, R.; Pfeilschifter, J.; Muhl, H.; Schranz, D.; Veldman, A. Activated protein C downregulates p38 mitogen-activated protein kinase and improves clinical parameters in an in-vivo model of septic shock (2007), Thromb. Haemost., 98, 1118-1126.
[Gennari 2006] Gennari, L.C.; Blanco, A.N.; Dominguez, M.P.; Grosso, S.H.; Lazzari, M.A. Endogenous or exogenous coagulation factor level and the response to activated protein C (2006), Thromb. Res., 118, 269-273.
[Cimenti 2007] Cimenti, C.; Koestenberger, M.; Leschnik, B.; Haidl, H.; Muntean, W. The respective and combined anticoagulant effects of recombinant human activated protein C, melagatran and heparins using CAT (2007), Thromb. Res., 119, 361-367.
[Malm 2007] Malm, K.; Arnljots, B.; Persson, I.M.; Dahlbaeck, B. Antithrombotic and anticoagulant effects of wild type and Gla-domain mutated human activated protein C in rats (2007), Thromb. Res., 120, 531-539.
[Slofstra 2006] Slofstra, S.H.; ten Cate, H.; Spek, C.A. Signal transduction induced by activated protein C: no role in protection against sepsis? (2006), Trends Mol. Med., 12, 374-381.
[Bezuhly 2009] Bezuhly, M.; Cullen, R.; Esmon, C.T.; Morris, S.F.; West, K.A.; Johnston, B.; Liwski, R.S. Role of activated protein C and its receptor in inhibition of tumor metastasis (2009), Blood, 113, 3371-3374.
[Elphick 2009] Elphick, G.F.; Sarangi, P.P.; Hyun, Y.M.; Hollenbaugh, J.A.; Ayala, A.; Biffl, W.L.; Chung, H.L.; Rezaie, A.R.; McGrath, J.L.; Topham, D.J.; Reichner, J.S.; Kim, M. Recombinant human activated protein C inhibits integrin-mediated neutrophil migration (2009), Blood, 113, 4078-4085.
[Toltl 2008] Toltl, L.J.; Beaudin, S.; Liaw, P.C.; Liaw, P.C. Activated protein C up-regulates IL-10 and inhibits tissue factor in blood monocytes (2008), J. Immunol., 181, 2165-2173.
[Bakoush 2008] Bakoush, O.; Ohlin, A.K.; Strandberg, K.; Kurkus, J. Low plasma activated protein C-protein C inhibitor complex concentration is associated with vascular access failure in hemodialysis patients (2008), Nephron. Clin. Pract., 110, c151-c157.
[Guitton 2011] Guitton, C.; Cottereau, A.; Gerard, N.; Quillard, T.; Chauveau, A.; Devalliere, J.; Tonnerre, P.; Charreau, B. Protective cross talk between activated protein C and TNF signaling in vascular endothelial cells: implication of EPCR, noncanonical NF-kappaB, and ERK1/2 MAP kinases (2011), Am. J. Physiol. Cell Physiol., 300, C833-C842.
[Barhoover 2011] Barhoover, M.A.; Kalafatis, M. Cleavage at both Arg306 and Arg506 is required and sufficient for timely and efficient inactivation of factor Va by activated protein C (2011), Blood Coagul. Fibrinolysis, 22, 317-324.
[Schuepbach 2011] Schuepbach, R.A.; Velez, K.; Riewald, M. Activated protein C up-regulates procoagulant tissue factor activity on endothelial cells by shedding the TFPI Kunitz 1 domain (2011), Blood, 117, 6338-6346.
[Gramling 2010] Gramling, M.; Beaulieu, L.; Church, F. Activated protein C enhances cell motility of endothelial cells and MDA-MB-231 breast cancer cells by intracellular signal transduction (2010), Exp. Cell Res., 316, 314-328.
[Du 2011] Du, Z.J.; Yamamoto, T.; Ueda, T.; Suzuki, M.; Tano, Y.; Kamei, M. Activated protein C rescues the retina from ischemia-induced cell death (2011), Invest. Ophthalmol. Vis. Sci., 52, 987-993.
[Sen 2010] Sen, P.; Sahoo, S.; Pendurthi, U.R.; Rao, L.V. Zinc modulates the interaction of protein C and activated protein C with endothelial cell protein C receptor (2010), J. Biol. Chem., 285, 20410-20420.
[Nicolaes 2010] Nicolaes, G.A.; Bock, P.E.; Segers, K.; Wildhagen, K.C.; Dahlbaeck, B.; Rosing, J. Inhibition of thrombin formation by active site mutated (S360A) activated protein C (2010), J. Biol. Chem., 285, 22890-22900.
[Xue 2011] Xue, M.; Chow, S.O.; Dervish, S.; Chan, Y.K.; Julovi, S.M.; Jackson, C.J. Activated protein C enhances human keratinocyte barrier integrity via sequential activation of epidermal growth factor receptor and Tie2 (2011), J. Biol. Chem., 286, 6742-6750.
[Kim 2010] Kim, P.Y.; Nesheim, M.E. Down regulation of prothrombinase by activated protein C during prothrombin activation (2010), Thromb. Haemost., 104, 61-70.
[Wildhagen 2011] Wildhagen, K.C.; Lutgens, E.; Loubele, S.T.; Ten Cate, H.; Nicolaes, G.A. The structure-function relationship of activated protein C. Lessons from natural and engineered mutations (2011), Thromb. Haemost., 106, 1034-1045.
[Deangelis 2011] Deangelis, J.P.; Varfaj, F.; Wakabayashi, H.; Fay, P.J. The role of P4-P3 residues flanking Arg336 in facilitating activated protein C-catalyzed cleavage and inactivation of factor VIIIa (2011), Thromb. Res., 128, 470-476.
[Kowalska 2014] Kowalska, M.A.; Zhao, G.; Zhai, L.; David, G.; Marcus, S.; Krishnaswamy, S.; Poncz, M. Modulation of protein C activation by histones, platelet factor 4, and heparinoids: new insights into activated protein C formation (2014), Arterioscler. Thromb. Vasc. Biol., 34, 120-126.
[Burnier 2013] Burnier, L.; Mosnier, L.O. Novel mechanisms for activated protein C cytoprotective activities involving noncanonical activation of protease-activated receptor 3 (2013), Blood, 122, 807-816.
[Satou 2015] Satou, M.; Nishi, Y.; Hishinuma, A.; Hosoda, H.; Kangawa, K.; Sugimoto, H. Identification of activated protein C as a ghrelin endopeptidase in bovine plasma (2015), J. Endocrinol., 224, 61-73.
[Quinn 2015] Quinn, L.M.; Drakeford, C.; O'Donnell, J.S.; Preston, R.J. Engineering activated protein C to maximize therapeutic efficacy (2015), Biochem. Soc. Trans., 43, 691-695 .
[Gleeson 2015] Gleeson, E.M.; Dichiara, M.G.; Salicio, A.; Quinn, L.M.; Drakeford, C.; Russell, S.E.; Walsh, P.T.; Orbe, J.; Hermida, J.; Smith, O.P.; O'Donnell, J.S.; Montes, R.; Preston, R.J. Activated protein C beta-glycoform promotes enhanced noncanonical PAR1 proteolysis and superior resistance to ischemic injury (2015), Blood, 126, 915-919 .
[Griffin 2018] Griffin, J.H.; Zlokovic, B.V.; Mosnier, L.O. Activated protein C, protease activated receptor 1, and neuroprotection (2018), Blood, 132, 159-169 .
[Minhas 2017] Minhas, N.; Xue, M.; Jackson, C.J. Activated protein C binds directly to Tie2 possible beneficial effects on endothelial barrier function (2017), Cell. Mol. Life Sci., 74, 1895-1906 .